Pathway figure: Effect of oral vs. intravenous glucose on skeletal muscle blood vessels
Paper: Gastric inhibitory polypeptide as the new candidate for the interaction of skeletal muscle blood flow and glucose disposal. Andrea Tamariz‐Ellemann, et al. J Physiol. 2022 Apr 1;600(7):1593-1595. PMC9314143, F1

Caption: A, in skeletal muscle microvascular blood vessels, oral glucose tolerance test (OGTT) leads to vasoconstriction whereas intravenous glucose tolerance test (IVGTT) results in vasodilatation. B, this difference in vascular response to the same glucose load is probably related to the marked increased in gastric inhibitory polypeptide (GIP) and not dependent on the increase in plasma insulin or glucagon like peptide 1 (GLP‐1). C, the proposed vasoconstrictive effect of GIP is the result of GIP‐receptor dependent MAPK induced increase in endothelin‐1 release via increases in endothelin converting enzyme (ECE) (Ding et al. ). GLP‐1 acts via activation of G‐protein coupled receptors, activating several intracellular signalling pathways via phosphoinositide 3‐kinase (PI3K) to increase endothelial nitric oxide synthase (eNOS) phosphorylation and ultimately release of the vasodilator compound nitric oxide (NO). Insulin also acts via endothelial cell located G‐protein coupled receptors and may induce both vasoconstriction via the endothelin‐1 pathway or vasodilatation via increased eNOS activity.
